Pathway: dUMP biosynthesis
Organism: Pelodictyon phaeoclathratiforme (strain DSM 5477 / BU-1)

Class: Pyrimidine metabolism

Sub-pathway: dUMP from dCTP (dUTP route)
Step 2 of 2: Deoxyuridine 5'-triphosphate nucleotidohydrolase, gene dut (Ppha_1773), UniProt B4SBF1, EC 3.6.1.23
  dUTP + H2O = dUMP + diphosphate + H(+) [RHEA:10248]
  Cofactors: Mg(2+)
  Function: This enzyme is involved in nucleotide metabolism: it produces dUMP, the immediate precursor of thymidine nucleotides and it decreases the intracellular concentration of dUTP so that uracil cannot be incorporated into DNA.
  Evidence for the pathway: by sequence model
